Pathway figure: Advancements in Crop PUFAs Biosynthesis and Genetic Engineering: A Systematic and Mixed Review System
Paper: Advancements in Crop PUFAs Biosynthesis and Genetic Engineering: A Systematic and Mixed Review System. Molalign Assefa, et al. Int J Mol Sci. 2025 Apr;26(8). PMC12027219, F2
Possible Homo sapiens genes, matched automatically to the figure's text: POLR3A, ARSD, FAS, FASN, OXSM, FADS2, RAPSN

Caption: The biosynthetic pathways of PUFAs including the enzymes mentioned in crops
